Otenabant
KEGG drug group DG01351

Class:
* Gastrointestinal agent
* DG01705  Anoretic
* DG01754  Cannabinoid receptor inverse agonist

Members:
* D09362  Otenabant (USAN/INN)
* D09363  Otenabant hydrochloride (USAN)
